Ligand;MHC
Organism: Homo sapiens
Source: Almen2009, classes

Members (14):
- HLA-A, HLA-B, HLA-C, HLA-DMA, HLA-DMB, HLA-DOA, HLA-DOB, HLA-DPA1, HLA-DPB1, HLA-DQA2, HLA-DRA, HLA-DRB1, HLA-DRB5, HLA-G